# ERF2, Erf2p (Saccharomyces cerevisiae S288c)

Lipid-related gene in the LIPID MAPS Proteome Database (LMP007313). Gene ID 850947. UniProt Q06551.

Synonyms: -
Alternate names: Erf2p
EC Number: 2.3.1.225
Catalytic Activity: Palmitoyl-CoA + [protein]-L-cysteine = [protein]-S-palmitoyl-L-cysteine + CoA.
Function: The ERF2-SHR5 complex is a palmitoyltransferase specific for Ras proteins. Palmitoylates RAS2, which is required for its proper plasma membrane localization. {ECO:0000269 PubMed:12193598}.
Ptm: Autopalmitoylated.
Similarity: Belongs to the DHHC palmitoyltransferase family. ERF2/ZDHHC9 subfamily. {ECO:0000305}.
Similarity: Contains 1 DHHC-type zinc finger. {ECO:0000255 PROSITE-ProRule:PRU00067}.
Subcellular Location: Endoplasmic reticulum membrane {ECO:0000269 PubMed:10490616, ECO:0000269 PubMed:12379641}; Multi- pass membrane protein {ECO:0000269 PubMed:10490616, ECO:0000269 PubMed:12379641}.
Subunit: Interacts with SHR5. {ECO:0000269 PubMed:12193598, ECO:0000269 PubMed:12379641}.
GO function: palmitoyltransferase activity (IDA); protein-cysteine S-palmitoyltransferase activity (IEA); zinc ion binding (IEA)
GO process: protein palmitoylation (IDA); protein targeting to membrane (IMP)
GO component: cortical endoplasmic reticulum (IDA); endoplasmic reticulum palmitoyltransferase complex (IPI); integral component of endoplasmic reticulum membrane (IDA); perinuclear endoplasmic reticulum (IDA)
Domains: Zinc finger, DHHC-type, palmitoyltransferase